MNXR147582: (R)-Mevalonate:NAD+ oxidoreductase

Reaction: NADH + H(+) + (R)-mevaldate = (R)-mevalonate + NAD(+)
Mass and charge balanced.
EC numbers: 1.1.1.1 (alcohol dehydrogenase); 1.1.1.32 (Transferred entry: 1.1.1.1); 1.1.1.88 (hydroxymethylglutaryl-CoA reductase)

The same reaction in each source database:
- MetaCyc MEVALDATE-REDUCTASE-RXN: (R)-mevalonate + NAD+ <= (R)-mevaldate + NADH + H+
- Rhea 13221: (R)-mevalonate + NAD(+) = (R)-mevaldate + NADH + H(+)
- SABIO-RK 11524: NADH + H+ + Mevaldate = NAD+ + Mevalonate
- SABIO-RK 2216: NAD+ + (R)-Mevalonate = NADH + H+ + Mevaldate
- ModelSEED rxn01608 ((R)-Mevalonate:NAD+ oxidoreductase; (R)-mevalonate:NAD+ oxidoreductase; R02246; mevaldate reductase; mevalonic dehydrogenase): NAD + Mevalonic acid = NADH + H+ + Mevaldate
